Cuedc2: innate immunity interactions
Curated in InnateDB. Organism: Mus musculus.

- Chuk interacts with Cuedc2 (physical association). coimmunoprecipitation, macrophage, ascites, PMID 18362886
- Complex of 4 interactors (physical association). coimmunoprecipitation, macrophage, ascites, PMID 18362886
- Ikbkb interacts with Cuedc2 (physical association). coimmunoprecipitation, macrophage, ascites, PMID 18362886